MYC: regulator of post‐transcriptional mechanisms
Targeting MYC in cancer therapy: RNA processing offers new opportunities. Cheryl M. Koh, et al. Bioessays. 2016 Mar;38(3):266-275. PMC4819695, F1

MYC: regulator of post‐transcriptional mechanisms. MYC directly promotes cap addition at its target genes by recruiting TFIIH and by indirectly upregulating S‐Adenyl‐l‐homocysteine hydrolase (SAHH). MYC upregulates several components of the alternative and constitutive splicing machinery. MYC directly upregulates the expression of SAGA components, which are then recruited to several MYC target genes involved in splicing (e.g. Hnrnpc and Prpf4). U2AF1, SF3B1, BUD31 (core components of the U2 snRNP), and PRMT5, an arginine methyltransferase that is essential for snRNPs maturation, are MYC‐synthetic lethal genes. MYC indirectly regulates RNA degradation by modulating the expression of AU‐binding proteins (AUBPs) and components of the exosome machinery. On the other hand, MYC inhibits the Nonsense Mediated Decay (NMD) pathway. MYC upregulates the transcription of ribosomal RNAs by RNA polymerase I and III, enhances pre‐rRNA processing and rRNA post transcriptional processing (e.g. snRNAs upregulation). MYC also regulates the expression and the maturation of several miRNAs, broadly affecting translation efficiency of multiple targets.

Text mining of the figure suggests these Homo sapiens genes: FBL, NUCLEOLIN, SF3B1, BUD31, SRSF1, POLL, POLI, MAX, MYC
Text mining of the figure suggests these Mus musculus genes: Fbl, Nucleolin, Sf3b1, Bud31, Srsf1, Poll, Pol1, Poli, Max, Myc
